Text mining of the figure suggests these Homo sapiens genes: TPO, LHPP, ZNHIT2, RAB20, HPS6, DHRS3, MARF1, FOXE1, HELZ, KNL1, LAP, FRYL, USF2, CSF1, DDIT3, OSBP2

Caption: . Ingenuity pathway analysis (IPA) (Qiagen Bioinformatics, Ca, USA) detected modification in expression of genes involved in thyroid hormone synthesis, activation, and transport in thyrocytes.(7A): An example of response induced by hepatitis C virus (HCV) infection in human thyrocytes in primary culture. HCV infection induces downregulation of several molecules involved in thyroid hormone synthesis such as thyroid peroxidase (TPO), thyroglobulin (TG) and forkhead boxE1 (FOXE1). HCV infection in human thyrocytes induces downregulation of several genes involved in synthesis and transport of thyroid hormones: thyroid peroxidase (TPO), thyroglobulin (TG). (7B): An example of network of genes differentially modified by HCV infection in hepatocytes cell line Huh7.5.HCV infection of hepatocyte cell line Huh7.5 induces activation of several proinflammatory cytokines such as CXCL8, CXCL-6 and other markers involved in hepatic fibrosis such as TGF beta (tissue growth factor beta), which is involved in organ fibrosis.
Paper: Hepatitis C Virus Infection of Human Thyrocytes: Metabolic, Hormonal, and Immunological Implications. Sara Salehi Hammerstad, et al. J Clin Endocrinol Metab. 2020 Apr;105(4):1157-1168. PMC7067536, F7
Pathway figure: Hepatitis C Virus Infection of Human Thyrocytes: Metabolic, Hormonal, and Immunological Implications
